Li-Fraumeni syndrome
KEGG disease H00881
Category: Neoplasm

Li-Fraumeni syndrome (LFS) is a familial clustering of early onset tumors including sarcomas, breast cancers, brain tumors and adrenocortical carcinomas (ADR). Initially considered as a rare syndrome, LFS and its variants are increasingly recognized as one of the most frequent and diverse forms of predisposition to cancer. Most cases identified and characterized to date are associated with dominantly inherited germ line mutations in the tumor suppressor gene TP53 (p53). In a subset of non-p53 patients with LFS, CHEK2 has been identified as another predisposing locus. LFS is diagnosed on the basis of the confirmed clinical diagnostic criteria.

Genes:
- (LFS) TP53 (tumor protein p53)
- (LFS2) CHEK2 (checkpoint kinase 2)

Pathways:
- MAPK signaling pathway (hsa04010)
- Cell cycle (hsa04110)
- p53 signaling pathway (hsa04115)
- Apoptosis (hsa04210)
- Wnt signaling pathway (hsa04310)

Classification:
- Human diseases in ICD-11 classification > 02 Neoplasms > Malignant neoplasms, except primary neoplasms of lymphoid, haematopoietic, central nervous system or related tissues > Malignant neoplasms, stated or presumed to be primary, of specified sites, except of lymphoid, haematopoietic, central nervous system or related tissues > Malignant mesenchymal neoplasms > 2B51  Osteosarcoma, primary site

Cross-references:
- ICD-11: 2B51.Y
- MeSH: D016864
- OMIM: 151623 609265

References:
- Bachinski LL et al. Genetic mapping of a third Li-Fraumeni syndrome predisposition locus to human chromosome 1q23. Cancer Res 65:427-31 (2005)
- Tinat J et al. 2009 version of the Chompret criteria for Li Fraumeni syndrome. J Clin Oncol 27:e108-9; author reply e110 (2009) doi:10.1200/JCO.2009.22.7967
- Palmero EI et al. Tumor protein 53 mutations and inherited cancer: beyond Li-Fraumeni syndrome. Curr Opin Oncol 22:64-9 (2010) doi:10.1097/CCO.0b013e328333bf00
- Malkin D et al. Germ line p53 mutations in a familial syndrome of breast cancer, sarcomas, and other neoplasms. Science 250:1233-8 (1990) PMID:1978757 [LFS]
- Bell DW et al. Heterozygous germ line hCHK2 mutations in Li-Fraumeni syndrome. Science 286:2528-31 (1999) PMID:10617473 [LFS2]
